Caption: Glycogen Synthase Kinase-3 (GSK-3-blue) is not only involved in glycogen synthase (GS) regulation, but also acts as a downstream component of the Wnt signaling pathway (e.g. ). Glycogen Phosphorylase (GP) breaks up glycogen into glucose subunits. Hexokinase (Hex-red) is involved in producing Glucose-6-P from glucose, acting as an important enzyme of the glycolytic pathway. Other Glucose-6-P possible roles in different metabolic pathways are omitted for simplicity.
Paper: Glycogen and Glucose Metabolism Are Essential for Early Embryonic Development of the Red Flour Beetle Tribolium castaneum . Amanda Fraga, et al. PLoS One. 2013;8(6):e65125. PMC3672164, F1
Pathway figure: Glycogen and Glucose Metabolism Are Essential for Early Embryonic Development of the Red Flour Beetle Tribolium castaneum
